MNXR171214: phthioceranic/hydroxyphthioceranic acid synthase

Reaction: hexadecanoyl-[(hydroxy)phthioceranic acid synthase] (MNXM1091054) + 8 (S)-methylmalonyl-CoA (MNXM1107904) + 16 NADPH (MNXM738702) = C40-phthioceranyl-[(hydroxy)phthioceranic acid synthase] (MNXM1091055) + 8 CO2 (MNXM13) + 16 NADP(+) (MNXM5) + 8 CoA (MNXM727276) + 8 H2O (WATER)
Not balanced or not checked.
Compounds:
- hexadecanoyl-[(hydroxy)phthioceranic acid synthase] (MNXM1091054; rheaG:15244)
- (S)-methylmalonyl-CoA (MNXM1107904; chebi:57327), C25H35N7O19P3S, charge -5, SMILES C[C@@H](C(=O)[O-])C(=O)SCCNC(=O)CCNC(=O)[C@H](O)C(C)(C)COP(=O)([O-])OP(=O)([O-])OC[C@H]1O[C@@H](N2C=NC3=C2N=CN=C3N)[C@H](O)[C@@H]1OP(=O)([O-])[O-]
- NADPH (MNXM738702; chebi:57783), C21H26N7O17P3, charge -4, SMILES NC(=O)C1=CN([C@@H]2O[C@H](COP(=O)([O-])OP(=O)([O-])OC[C@H]3O[C@@H](N4C=NC5=C4N=CN=C5N)[C@H](OP(=O)([O-])[O-])[C@@H]3O)[C@@H](O)[C@H]2O)C=CC1
- C40-phthioceranyl-[(hydroxy)phthioceranic acid synthase] (MNXM1091055; rheaG:15245)
- CO2 (MNXM13; chebi:16526), CO2, charge 0, SMILES O=C=O
- NADP(+) (MNXM5; chebi:58349), C21H25N7O17P3, charge -3, SMILES NC(=O)C1=CC=C[N+]([C@@H]2O[C@H](COP(=O)([O-])OP(=O)([O-])OC[C@H]3O[C@@H](N4C=NC5=C4N=CN=C5N)[C@H](OP(=O)([O-])[O-])[C@@H]3O)[C@@H](O)[C@H]2O)=C1
- CoA (MNXM727276; chebi:57287), C21H32N7O16P3S, charge -4, SMILES CC(C)(COP(=O)([O-])OP(=O)([O-])OC[C@H]1O[C@@H](N2C=NC3=C2N=CN=C3N)[C@H](O)[C@@H]1OP(=O)([O-])[O-])[C@@H](O)C(=O)NCCC(=O)NCCS
- H2O (WATER; mnx:WATER), H2O, charge 0, SMILES [H]O[H]
EC numbers: 2.3.1.287 (phthioceranic/hydroxyphthioceranic acid synthase)

The same reaction in each source database:
- Rhea 58904: hexadecanoyl-[(hydroxy)phthioceranic acid synthase] + 8 (S)-methylmalonyl-CoA + 16 NADPH + 24 H(+) = C40-phthioceranyl-[(hydroxy)phthioceranic acid synthase] + 8 CO2 + 16 NADP(+) + 8 CoA + 8 H2O
